Pathway: L-lysine biosynthesis via DAP pathway
Organism: Streptomyces griseus subsp. griseus (strain JCM 4626 / CBS 651.72 / NBRC 13350 / KCC S-0626 / ISP 5235)

Class: Amino-acid biosynthesis

Sub-pathway: (S)-tetrahydrodipicolinate from L-aspartate
Step 4 of 4: 4-hydroxy-tetrahydrodipicolinate reductase, gene dapB (SGR_1781), UniProt B1VXZ4, EC 1.17.1.8
  (S)-2,3,4,5-tetrahydrodipicolinate + NAD(+) + H2O = (2S,4S)-4-hydroxy-2,3,4,5-tetrahydrodipicolinate + NADH + H(+) [RHEA:35323]
  (S)-2,3,4,5-tetrahydrodipicolinate + NADP(+) + H2O = (2S,4S)-4-hydroxy-2,3,4,5-tetrahydrodipicolinate + NADPH + H(+) [RHEA:35331]
  Location: Cytoplasm
  Evidence for the pathway: by sequence model
